EC 2.7.7.11: UTP-xylose-1-phosphate uridylyltransferase (BRENDA)
Reaction: UTP + alpha-D-xylose 1-phosphate = diphosphate + UDP-xylose
Class: Transferases > Transferring phosphorus-containing groups > Nucleotidyltransferases
Synonyms: UDPxylose pyrophosphorylase, uridine diphosphoxylose pyrophosphorylase, uridylyltransferase, xylose 1-phosphate, xylose 1-phosphate uridylyltransferase, xylose-1-phosphate uridylyltransferase

Protein in Vigna radiata: var. radiata [Ginsburg 1956]
Natural substrates and products in Vigna radiata: UTP + alpha-D-xylose 1-phosphate <=> diphosphate + UDP-xylose (beta-D-xylose 1-phosphate is not a substrate) [Ginsburg 1956]
Source tissue in Vigna radiata: seedling [Ginsburg 1956]

References:
[Ginsburg 1956] Ginsburg, V.; Neufeld, E.F.; Hassid, W.Z. Enzymatic synthesis of uridine diphosphate xylose and uridine diphosphate arabinose (1956), Proc. Natl. Acad. Sci. USA, 42, 333-335.